ntrk2b (ZFIN:ZDB-GENE-010126-2)
Organism: Danio rerio
Type: Gene Ontology causal activity model

Annotated activities:
- ntrk2b acts causally upstream of or within lateral line development [PMID 25751404]
- ntrk2b acts causally upstream of or within neuromast primordium migration [PMID 25751404]